EC 3.1.12.1: 5' to 3' exodeoxyribonuclease (nucleoside 3'-phosphate-forming) (BRENDA)
Reaction: exonucleolytic cleavage in the 5'- to 3'-direction to yield nucleoside 3'-phosphates
Class: Hydrolases > Acting on ester bonds > Exodeoxyribonucleases producing 3′-phosphomonoesters
Synonyms: 5' to 3' single stranded DNA exonuclease, Cas4, CRISPR-associated protein 4, SSO0001

Lemak, S.; Beloglazova, N.; Nocek, B.; Skarina, T.; Flick, R.; Brown, G.; Popovic, A.; Joachimiak, A.; Savchenko, A.; Yakunin, A.F. Toroidal structure and DNA cleavage by the CRISPR-associated [4Fe-4S]-cluster containing Cas4 nuclease SSO0001 from Sulfolobus solfataricus (2013), J. Am. Chem. Soc., 135, 17476-17487.
Organisms: Saccharolobus solfataricus, Saccharolobus solfataricus P2
Protein: cas4 (Q97TX9) [Saccharolobus solfataricus, Saccharolobus solfataricus P2]
Substrates and products: the enzyme also exhibits ATP-independent DNA unwinding activity [Saccharolobus solfataricus, Saccharolobus solfataricus P2]; poly-dC10 + H2O -> cytidine 3'-phosphate + ? [Saccharolobus solfataricus, Saccharolobus solfataricus P2]; single-stranded oligodeoxyribonucleotide + H2O -> nucleoside 3'-phosphate + ? [Saccharolobus solfataricus, Saccharolobus solfataricus P2]; ssDNA + H2O -> nucleoside 3'-phosphate + ? (short oligonucleotides (17 nt) are cleaved faster than longer substrates (62 nt). Lack of significant sequence preference toward the substrates containing the Sulfolobus solfataricus protospacer adjacent motif (PAMs) in DNA binding and cleavage reactions in vitro. The rates of cleavage of ssRNA and dsDNA with blunt ends by the enzyme are approximately 20 times and 200 times lower, respectively compared to ssDNA) [Saccharolobus solfataricus, Saccharolobus solfataricus P2]
Metals and ions: iron-sulfur centre (near the active site, each enzyme protomer contains one [4Fe-4S] cluster, which is important for both maintaining the decameric state and nuclease activity) [Saccharolobus solfataricus]; K+ (nuclease activity of the enzyme is maximal in the presence of 20-200 mM KCl) [Saccharolobus solfataricus]; Mg2+ (nuclease activity of the enzyme is maximal in the presence of Mg2+ or Mn2+ (5 mM)) [Saccharolobus solfataricus]; Mn2+ (nuclease activity of the enzyme is maximal in the presence of Mg2+ or Mn2+ (5 mM). Mn2+ is bound in the active site located inside the internal tunnel) [Saccharolobus solfataricus]; Ca2+ does not support the nuclease activity [Saccharolobus solfataricus]
Function: physiological function (a potential functional role of the enzyme and other Cas4 proteins in CRISPR (Clusters of Regularly interspaced Palindromic Repeats) immunity is based on the presence of 5' to 3' exonuclease and DNA unwinding activities, which produce 3'-ssDNA overhangs as potential intermediates in the process of new spacer addition. The toroidal structures of the enzyme can serve as sliding clamps for other Cas proteins) [Saccharolobus solfataricus]
Variants: C188A (the mutant protein is inactive in both binding and cleavage of ssDNA. It forms various protein aggregates) [Saccharolobus solfataricus]; C191A (the mutant protein is inactive in both binding and cleavage of ssDNA. It forms various protein aggregates) [Saccharolobus solfataricus]; C32A (the mutant protein is inactive in both binding and cleavage of ssDNA. It forms various protein aggregates) [Saccharolobus solfataricus]; D99A (inactive mutant enzyme) [Saccharolobus solfataricus]
Subunits: decamer (crystallized at room temperature using the sitting drop vapour diffusion method. The crystal structure reveals a decameric toroid with a large 55 A diameter central channel formed by five tightly packed dimers) [Saccharolobus solfataricus]
pH optimum: 9-10 [Saccharolobus solfataricus]
Temperature optimum: 65-70 °C [Saccharolobus solfataricus]
Crystal structure: the crystal structure reveals a decameric toroid with a large 55 A diameter central channel formed by five tightly packed dimers [Saccharolobus solfataricus]
Names used: Cas4 [Saccharolobus solfataricus]; SSO0001 (locus name) [Saccharolobus solfataricus]

Zhang, J.; Kasciukovic, T.; White, M.F. The CRISPR associated protein Cas4 Is a 5' to 3' DNA exonuclease with an iron-sulfur cluster (2012), PLoS One, 7, e47232.
Organisms: Saccharolobus solfataricus, Saccharolobus solfataricus P2
Protein: cas4 (Q97TX9) [Saccharolobus solfataricus, Saccharolobus solfataricus P2]
Substrates and products: single-stranded oligodeoxyribonucleotide + H2O -> nucleoside 3'-phosphate + ? (cleavage of a 15T DNA oligonucleotide is observed in the presence of either magnesium or manganese, yielding a cluster of products of around 15 nt in size. A 20U RNA oligonucleotide is cleaved in the presence of manganese but not magnesium.) [Saccharolobus solfataricus, Saccharolobus solfataricus P2]; ssDNA + H2O -> nucleoside 3'-phosphate + ? (the enzyme is specific for ssDNA) [Saccharolobus solfataricus, Saccharolobus solfataricus P2]
Metals and ions: iron-sulfur centre (contains a [4Fe-4S] cluster) [Saccharolobus solfataricus]; Mg2+ (cleavage of a 15T DNA oligonucleotide by Sso0001 is observed in the presence of either magnesium or manganese, yielding a cluster of products of around 15 nt in size. A 20U RNA oligonucleotide is cleaved in the presence of manganese but not magnesium) [Saccharolobus solfataricus]; Mn2+ (cleavage of a 15T DNA oligonucleotide by Sso0001 is observed in the presence of either magnesium or manganese, yielding a cluster of products of around 15 nt in size. A 20U RNA oligonucleotide is cleaved in the presence of manganese but not magnesium) [Saccharolobus solfataricus]
Function: physiological function (the role of the enzyme in vivo may be to process viral DNA to generate new spacers with 3' ssDNA overhangs suitable for recombination or integration in a CRISPR (Clusters of Regularly interspaced Palindromic Repeats) locus mediated by the enzyme Cas1) [Saccharolobus solfataricus]
Variants: D99A (the mutant enzyme fails to cut DNA) [Saccharolobus solfataricus]
Subunits: x * 23239, calculated from sequence [Saccharolobus solfataricus]
Molecular weight: 23239 Da (x * 23239, calculated from sequence) [Saccharolobus solfataricus]; 170000 Da (gel filtration) [Saccharolobus solfataricus]
pH optimum: 6 (assay at) [Saccharolobus solfataricus]
Storage: -80°C, stable [Saccharolobus solfataricus]; 4°C, enzyme loses colour and activity over several days [Saccharolobus solfataricus]
Cloning: expressed in Escherichia coli Posetta DE3 [Saccharolobus solfataricus]
Names used: 5' to 3' single stranded DNA exonuclease [Saccharolobus solfataricus]; Cas4 [Saccharolobus solfataricus]; SSO0001 (locus name) [Saccharolobus solfataricus]

Li, M.; Wang, R.; Zhao, D.; Xiang, H. Adaptation of the Haloarcula hispanica CRISPR-Cas system to a purified virus strictly requires a priming process (2014), Nucleic Acids Res., 42, 2483-2492.
Organisms: Haloarcula hispanica
Names used: Cas4; CRISPR-associated protein 4

Krupovic, M.; Cvirkaite-Krupovic, V.; Prangishvili, D.; Koonin, E. Evolution of an archaeal virus nucleocapsid protein from the CRISPR-associated Cas4 nuclease (2015), Biol. Direct, 10, 65-70 .
Organisms: Thermoproteus tenax
Protein: virus 1 P19270 TTV1
Function: evolution a capsid protein, TTV1 nucleocapsid protein TP1, of a filamentous archaeal virus, Thermoproteus tenax virus 1 (TTV1), evolved relatively recently through exaptation from a CRISPR-associated Cas4 nuclease. The corresponding surface in Cas4 is shielded by the C-terminal domain, suggesting that removal of this domain is a prerequisite for the transformation of the ancestral TTV1 Cas4 into a nucleocapsid protein Thermoproteus tenax virus 1 malfunction in TTV1, the Cas4 gene has been split into two, with the N-terminal portion becoming TP1, and lost some of the catalytic amino acid residues, apparently resulting in the inactivation of the nuclease Thermoproteus tenax virus 1 three-dimensional structure modelling Thermoproteus tenax virus 1 physiological function the nucleocapsid protein (TP1) of Thermoproteus tenax virus 1 (TTV1) is a derivative of the Cas4 nuclease, a component of the CRISPR-Cas adaptive immunity system Thermoproteus tenax virus 1
Cloning: in TTV1, the Cas4 gene has been split into two, with the N-terminal portion becoming TP1, and lost some of the catalytic amino acid residues, apparently resulting in the inactivation of the nuclease, sequence analysis and comparison of TTV1 nucleocapsid protein TP1 virus 1
Names used: CRISPR-associated Cas4 nuclease Thermoproteus tenax virus 1 TTV1 nucleocapsid protein TP1 Thermoproteus tenax virus 1

Kaushik, V.; Verma, V.V.; Goel, M. Functional divergence and comparative in-silico study of Cas4 proteins of DUF83 class (2018), J. Mol. Recognit., 31, e2694 .
Organisms: Pyrobaculum calidifontis, Pyrobaculum calidifontis VA1, Saccharolobus solfataricus, Saccharolobus solfataricus ATCC 35092, Saccharolobus solfataricus DSM 1617, Saccharolobus solfataricus JCM 11322, Saccharolobus solfataricus P2
Protein: cas4 (A3MTK6) [Pyrobaculum calidifontis, Pyrobaculum calidifontis VA1]; cas4 (Q97TX9) (i.e. Sulfolobus solfataricus) [Saccharolobus solfataricus, Saccharolobus solfataricus ATCC 35092, Saccharolobus solfataricus DSM 1617, Saccharolobus solfataricus JCM 11322, Saccharolobus solfataricus P2]
Function: evolution (Cas4 proteins exhibit low sequence similarity among themselves and are currently classified into 2 main classes: DUF83 and DUF911. The genome of Sulfolobus solfataricus encodes five Cas4 like protein comprising low sequence similarity (below 30%). Out of them, SSO0001, SSO1392, and SSO1449 belong to DUF83 class, and SSO1391 and SSO1451 belong to DUF911 class. SSO1391 has been reported to show broad range cleavage specificity for cleaving ssDNA in both the directions (5'-3') and (3'-5') (DUF911). By contrast, members of DUF83 class cleave the ssDNA substrate only in the direction 5'-3'. The overall three-dimensional structural fold of DUF83Ss and DUF83Pc appears to be conserved. The separation of Cas4 proteins of DUF83 class into 2 separate branches hints at the possibility of specific sites which guide the evolutionary divergence between Cas4 proteins of the 2 clades, prediction of discriminative motifs among the two subclasses of DUF83 Cas4 proteins through motif analysis, overview. Divergence type I analyses of two clusters and their intra molecular hydrogen bonding with other residues) [Saccharolobus solfataricus, Pyrobaculum calidifontis]; physiological function (the Cas4 proteins of the CRISPR-Cas systems are thought to be responsible for the adaptation step in the CRISPR (clustered regularly interspaced short palindromic repeats) mechanism) [Saccharolobus solfataricus, Pyrobaculum calidifontis]
Cloning: gene Pcal_0546, phylogenetic analysis and tree [Pyrobaculum calidifontis]; gene SSO0001, phylogenetic analysis and tree [Saccharolobus solfataricus]
Names used: Cas4 [Saccharolobus solfataricus, Pyrobaculum calidifontis]; CRISPR-associated exonuclease Cas4 [Saccharolobus solfataricus, Pyrobaculum calidifontis]; DUF83Pc [Pyrobaculum calidifontis]; DUF83Ss [Saccharolobus solfataricus]; Pcal_0546 [Pyrobaculum calidifontis]; SSO0001 [Saccharolobus solfataricus]

Lee, H.; Zhou, Y.; Taylor, D.; Sashital, D. Cas4-dependent prespacer processing ensures high-fidelity programming of CRISPR arrays (2018), Mol. Cell., 70, 48-59.e5 .
Organisms: Halalkalibacterium halodurans, Halalkalibacterium halodurans ATCC BAA-125, Halalkalibacterium halodurans C-125, Halalkalibacterium halodurans DSM 18197, Halalkalibacterium halodurans FERM 7344, Halalkalibacterium halodurans JCM 9153
Protein: BH0340 (Q9KFY0) [Halalkalibacterium halodurans, Halalkalibacterium halodurans ATCC BAA-125, Halalkalibacterium halodurans C-125, Halalkalibacterium halodurans DSM 18197, Halalkalibacterium halodurans FERM 7344, Halalkalibacterium halodurans JCM 9153]
Natural substrates and products: Cas4 is a Cas1-Cas2-dependent endonuclease that cleaves 3' overhangs of prespacers. Cas4 cleavage is sequence and site-specific and depends on the presence of a protospacer adjacent motif (PAM). Cas4 enhances prespacer processing. Mechanism and structural and mechanistic model, overview [Halalkalibacterium halodurans, Halalkalibacterium halodurans ATCC BAA-125, Halalkalibacterium halodurans JCM 9153, Halalkalibacterium halodurans FERM 7344, Halalkalibacterium halodurans C-125, Halalkalibacterium halodurans DSM 18197]
Substrates and products: in the presence of Cas1 and Cas2, Cas4 processes double-stranded substrates with long 3' overhangs through site-specific endonucleolytic cleavage. Cas4 recognizes PAM sequences within the prespacer and prevents integration of unprocessed prespacers, ensuring that only functional spacers will be integrated into the CRISPR array. Assays with dsDNA substrates containing blunt ends or a 24-bp duplex flanked by 15-nt 3' or 5' overhangs result in cleavage of the 3'-overhanging substrates at 65°C, but no cleavage of 5'-overhanging or blunt-end substrates by the enzyme under similar conditions. Exonucleolytic cleavage of the blunt-end substrate is observed using free Cas4, but only at very high concentrations. Sequence-specific integration and asymmetric prespacer processing by the adaptation complex [Halalkalibacterium halodurans, Halalkalibacterium halodurans ATCC BAA-125, Halalkalibacterium halodurans JCM 9153, Halalkalibacterium halodurans FERM 7344, Halalkalibacterium halodurans C-125, Halalkalibacterium halodurans DSM 18197]
Function: physiological function (Bacillus halodurans type I-C Cas4 is required for efficient prespacer processing prior to Cas1-Cas2-mediated integration. Cas4, a core family of CRISPR-associated proteins, associates with the Cas1 spacer integrase and is required for efficient prespacer processing during CRISPR-Cas adaptation. Cas4 processing prevents non-functional spacers from being integrated into the CRISPR array, ensuring the fidelity of the adaptation process. Cas4 forms a tight heterohexameric complex with the Cas1 spacer integrase. Mechanism, overview. Cas4 is a Cas1-Cas2-dependent endonuclease that cleaves 3' overhangs of prespacers. Cas4 cleavage is sequence and site-specific and depends on the presence of a protospacer adjacent motif (PAM). Cas4 blocks premature integration of uncleaved prespacers, ensuring spacer fidelity) [Halalkalibacterium halodurans]
Subunits: Cas4 forms a tight heterohexameric complex with the Cas1 spacer integrase containing two Cas1 dimers and two Cas4 subunits [Halalkalibacterium halodurans]
Temperature optimum: 65 °C (assay at) [Halalkalibacterium halodurans]
Cloning: gene BH0340, recombinant expression of His-tagged enzyme Cas4 in Escherichia coli [Halalkalibacterium halodurans]
Purification: recombinant His-tagged enzyme Cas4 from Escherichia coli by nickel affinity chromatography, co-elution of a Cas4-Cas1-Cas2 complex from nickel affinity purification [Halalkalibacterium halodurans]
Names used: BH0340 [Halalkalibacterium halodurans]; Cas4 [Halalkalibacterium halodurans]; type I-C Cas4 [Halalkalibacterium halodurans]

Hou, Z.; Zhang, Y. Insights into a mysterious CRISPR adaptation factor, Cas4 (2018), Mol. Cell., 70, 757-758 .
Organisms: Escherichia coli, Halalkalibacterium halodurans, Pyrococcus furiosus, Synechocystis sp. PCC 6803
Protein: casC (Q46899) [Escherichia coli]; BH0340 (Q9KFY0) [Halalkalibacterium halodurans]; PF1793 (Q8U027), PF1119 (Q8U1T6) [Pyrococcus furiosus]; slr7015 (Q6ZEI3) [Synechocystis sp. PCC 6803]
Substrates and products: Cas4 proteins contain a RecB-like nuclease domain and exhibit in vitro exonuclease activities [Synechocystis sp. PCC 6803, Pyrococcus furiosus, Escherichia coli]; Cas4 proteins contain a RecB-like nuclease domain and exhibit in vitro exonuclease activities. In the presence of Cas1 and Cas2, Cas4 of Bacillus halodurans endonucleolytically cuts long 3' overhangs of prespacers at the PAM site [Halalkalibacterium halodurans]
Function: evolution (the Pyrococcus furiosus genome harbors two distinct cas4 genes, one in a cas4-1/ cas1/cas2 operon and the other cas4-2 at a remote location not associated with CRISPR) [Pyrococcus furiosus]; Cas4 forms a tight complex with Cas1 in vitro, compatible with the fact that the cas4 gene is usually encoded next to or in fusion with cas1 [Halalkalibacterium halodurans]; catalytic mechanism analysis [Pyrococcus furiosus]; physiological function (the widespread CRISPR-Cas systems provide adaptive immunity to help prokaryotes fend off invading viruses and mobile elements. CRISPR loci contain arrays of repeats separated by distinct spacers, and CRISPR RNA (crRNA) produced from each spacer guides Cas nuclease complexes to find sequence matches in the invader's genome. A short protospacer-adjacent motif (PAM) that flanks the DNA target licenses crRNA-guided invader destruction. CRISPR-Cas has the ability to generate immunological memory by acquiring new spacers from invaders' DNA in a process known as adaptation. To ensure successful defense, microbes must select PAM-flanking sequences, process them to appropriate sizes, and insert them into CRISPR in the right orientation. The core spacer integration machinery is encoded by cas1 and cas2, two genes universally present in all CRISPR systems) [Halalkalibacterium halodurans]; physiological function (the widespread CRISPR-Cas systems provide adaptive immunity to help prokaryotes fend off invading viruses and mobile elements. CRISPR loci contain arrays of repeats separated by distinct spacers, and CRISPR RNA (crRNA) produced from each spacer guides Cas nuclease complexes to find sequence matches in the invader's genome. A short protospacer-adjacent motif (PAM) that flanks the DNA target licenses crRNA-guided invader destruction. CRISPR-Cas has the ability to generate immunological memory by acquiring new spacers from invaders' DNA in a process known as adaptation. To ensure successful defense, microbes must select PAM-flanking sequences, process them to appropriate sizes, and insert them into CRISPR in the right orientation. The core spacer integration machinery is encoded by cas1 and cas2, two genes universally present in all CRISPR systems. Cas4 selects PAM-compliant spacers. Gene cas4-1 is genetically required to specify the 5' PAM for new spacers, whereas cas4-2 determines the weak NW motif) [Pyrococcus furiosus]; physiological function (the widespread CRISPR-Cas systems provide adaptive immunity to help prokaryotes fend off invading viruses and mobile elements. CRISPR loci contain arrays of repeats separated by distinct spacers, and CRISPR RNA (crRNA) produced from each spacer guides Cas nuclease complexes to find sequence matches in the invader's genome. A short protospacer-adjacent motif (PAM) that flanks the DNA target licenses crRNA-guided invader destruction. CRISPR-Cas has the ability to generate immunological memory by acquiring new spacers from invaders' DNA in a process known as adaptation. To ensure successful defense, microbes must select PAM-flanking sequences, process them to appropriate sizes, and insert them into CRISPR in the right orientation. The core spacer integration machinery is encoded by cas1 and cas2, two genes universally present in all CRISPR systems. For the type I-E CRISPR native to Escherichia coli, cas1 and cas2 are necessary and sufficient to drive adaptation) [Escherichia coli]; physiological function (the widespread CRISPR-Cas systems provide adaptive immunity to help prokaryotes fend off invading viruses and mobile elements. CRISPR loci contain arrays of repeats separated by distinct spacers, and CRISPR RNA (crRNA) produced from each spacer guides Cas nuclease complexes to find sequence matches in the invader's genome. A short protospacer-adjacent motif (PAM) that flanks the DNA target licenses crRNA-guided invader destruction. CRISPR-Cas has the ability to generate immunological memory by acquiring new spacers from invaders' DNA in a process known as adaptation. To ensure successful defense, microbes must select PAM-flanking sequences, process them to appropriate sizes, and insert them into CRISPR in the right orientation. The core spacer integration machinery is encoded by cas1 and cas2, two genes universally present in all CRISPR systems. Type I-D CRISPR of Synechocystis relies on its sole Cas4 to select PAM-compliant spacers, examining the strandedness of PAM recognition during acquisition) [Synechocystis sp. PCC 6803]
Variants: determining genetic requirement for in vivo adaptation by analyzing mutant strains lacking cas4-1 and cas4-2 individually or simultaneously, phenotypes. Adaptation is reduced, but not completely prevented, by deletion of either or both of the cas4 genes. Strikingly, longer spacers around 40-70 base pairs (bp) in length are acquired in the double deletion strain as opposed to only about 37 bp in wild-type [Pyrococcus furiosus]
Names used: Cas4 [Synechocystis sp. PCC 6803, Halalkalibacterium halodurans, Escherichia coli]; Cas4 nuclease [Synechocystis sp. PCC 6803, Halalkalibacterium halodurans, Pyrococcus furiosus, Escherichia coli]; Cas4-1 [Pyrococcus furiosus]; Cas4-2 [Pyrococcus furiosus]; casC [Escherichia coli]; CRISPR adaptation factor [Synechocystis sp. PCC 6803, Halalkalibacterium halodurans, Pyrococcus furiosus, Escherichia coli]

Shiimori, M.; Garrett, S.; Graveley, B.; Terns, M. Cas4 nucleases define the PAM, length, and orientation of DNA fragments integrated at CRISPR loci (2018), Mol. Cell., 70, 814-824.e6 .
Organisms: Pyrococcus furiosus
Protein: PF1793 (Q8U027), PF1119 (Q8U1T6)
Natural substrates and products: Cas4-1 trims and orients a duplexed DNA oligonucleotide pre-spacer. Nuclease activities of Cas4 proteins are essential to define PAM, length, and orientation of new spacers
Substrates and products: Cas4-1 trims and orients a duplexed DNA oligonucleotide pre-spacer. Nuclease; Cas4-2 trims and orients a duplexed DNA oligonucleotide pre-spacer
Function: malfunction (while cas4-2 deletion does not increase adaptation frequency overall, it dramatically increases incorporation of the duplexed DNA oligonucleotide. The plasmid-expressed wild-type Cas4-2 rescues spacer sizes and the downstream NW motif, but the nuclease-defective Cas4-2 does not); analysis of protospace adjacent motif (PAM) sequence recognition by the Cas4 isozymes, overview; physiological function (two distinct Cas4 nucleases are essential for CRISPR DNA acquisition in Pyrococcus furiosus. Cas4-1 defines the 5' NGG PAM, and Cas4-2 defines the 3' NW motif. Cas4-1 and Cas4-2 nucleases trim opposite ends of prespacer DNA to the correct size. Both Cas4 proteins direct integration of DNA in the correct orientation for immunity. The concerted action of two different Cas4 nucleases is required for protospace adjacent motif (PAM) definition, prespacer processing, and integration of DNA fragments at the CRISPR array in a functional orientation. Pyrococcus furiosus actively takes up spacers into each CRISPR locus in a PAM-dependent manner. Adaptation occurs under normal growth conditions, and the frequency of adaptation can be increased by overexpression of Cas1, Cas2, and Cas4 proteins. Cas4-1 and Cas4-2 nuclease activity is essential for PAM recognition and spacer sizing); physiological function (two distinct Cas4 nucleases are essential for CRISPR DNA acquisition in Pyrococcus furiosus. Cas4-1 defines the 5' NGG PAM, and Cas4-2 defines the 3' NW motif. Cas4-1 and Cas4-2 nucleases trim opposite ends of prespacer DNA to the correct size. Both Cas4 proteins direct integration of DNA in the correct orientation for immunity. The concerted action of two different Cas4 nucleases is required for protospacer adjacent motif (PAM) definition, prespacer processing, and integration of DNA fragments at the CRISPR array in a functional orientation. Pyrococcus furiosus actively takes up spacers into each CRISPR locus in a PAM-dependent manner. Adaptation occurs under normal growth conditions, and the frequency of adaptation can be increased by overexpression of Cas1, Cas2, and Cas4 proteins. Cas4-1 and Cas4-2 nuclease activity is essential for PAM recognition and spacer sizing)
Variants: cas4-2 dene deletion
Cloning: gene PF1119 or cas4-1, Cas gene loci and the adaptation assay, the cas4-1 gene is located immediately adjacent to cas1 and cas2; gene PF1793 or cas4-2, Cas gene loci and the adaptation assay, the cas4-2 gene resides in a remote genomic location
Names used: Cas4; Cas4 nuclease; Cas4-1; Cas4-2; PF1119; PF1793